# small nucleolar RNA SNORA49
KEGG ortholog K28338
Symbol: SNORA49, ACA49

## Genes in model organisms
Homo sapiens (human): SNORA49
